Enzyme: (-)-borneol dehydrogenase
EC 1.1.1.227
Class: Oxidoreductases > Acting on the CH-OH group of donors > With NAD+ or NADP+ as acceptor
Systematic name: (-)-borneol:NAD+ oxidoreductase

Reaction
- (-)-borneol + NAD+ = (-)-camphor + NADH + H+

Reactions in KEGG
- (-)-Borneol + NAD+ <=> (-)-Camphor + NADH + H+ (R02945)

Substrates
- (-)-borneol; NAD+

Products
- (-)-camphor; NADH; H+

Comment
- NADP+ can also act, but more slowly.

History
- EC 1.1.1.227 created 1990 (EC 1.1.1.182 created 1983, part incorporated 1990)

References
- Dehal SS and Croteau R. Metabolism of monoterpenes: specificity of the dehydrogenases responsible for the biosynthesis of camphor, 3-thujone, and 3-isothujone. Arch Biochem Biophys 258:287-91 (1987) PMID:3310901
